Pulmonary surfactant-associated protein D (gene SFTPD, UniProt P35247, HMDBP14631); also called PSP-D, SP-D, Collectin-7, Lung surfactant protein D

Organism: Homo sapiens
Specific function: Contributes to the lung's defense against inhaled microorganisms, organic antigens and toxins. Interacts with compounds such as bacterial lipopolysaccharides, oligosaccharides and fatty acids and modulates leukocyte action in immune response. May participate in the extracellular reorganization or turnover of pulmonary surfactant. Binds strongly maltose residues and to a lesser extent other alpha-glucosyl moieties.
Domains: Lectin_C (PF00059), Collagen; (PF01391), Surfac_D-trimer (PF09006)

Pathways
Phagosome (map04145)

Gene Ontology
Biological process: respiratory gaseous exchange; macrophage chemotaxis; regulation of immune response; induction of bacterial agglutination; toll-like receptor signaling pathway; positive regulation of phagocytosis; negative regulation of T cell proliferation; surfactant homeostasis; defense response to bacterium; negative regulation of interleukin-2 production; negative regulation by host of symbiont molecular function; receptor-mediated endocytosis; regulation of adhesion of symbiont to host epithelial cell; cellular protein metabolic process; innate immune response; reactive oxygen species metabolic process; lung alveolus development; regulation of cytokine production
Cellular component: clathrin-coated endocytic vesicle; lysosome; extracellular space; endoplasmic reticulum membrane; extracellular region; collagen; endocytic vesicle; multivesicular body; rough endoplasmic reticulum
Molecular function: carbohydrate binding

References
PMID 15489334, PMID 15164054, PMID 1339284, PMID 8428971, PMID 8424457, PMID 1898081, PMID 10368295, PMID 19100526, PMID 23478426